Organism: Streptococcus gordonii (strain Challis / ATCC 35105 / BCRC 15272 / CH1 / DL1 / V288)

Sub-pathway: AMP from ADP
Step 1 of 1: Adenylate kinase, gene adk (SGO_1964), UniProt A8AZK4, EC 2.7.4.3
  AMP + ATP = 2 ADP [RHEA:12973]
  Location: Cytoplasm
  Function: Catalyzes the reversible transfer of the terminal phosphate group between ATP and AMP. Plays an important role in cellular energy homeostasis and in adenine nucleotide metabolism.
  Evidence for the pathway: by sequence model

Sub-pathway: AMP from adenine
Step 1 of 1: Adenine phosphoribosyltransferase, gene apt (SGO_1001), UniProt A8AWY0, EC 2.4.2.7
  AMP + diphosphate = 5-phospho-alpha-D-ribose 1-diphosphate + adenine [RHEA:16609]
  Location: Cytoplasm
  Evidence for the pathway: by sequence model

Pathway: AMP biosynthesis via salvage pathway (purine metabolism) in Streptococcus gordonii (strain Challis / ATCC 35105 / BCRC 15272 / CH1 / DL1 / V288).
